Caption: Three possible ways of therapeutic effects of catalase-transfected macrophages in PD mouse model: Pathway I: macrophages transfected with catalase encoding pDNA cross the BBB and release catalase and its genetic material in SNpc; Pathway II: catalase and its genetic material are released from transfected macrophages in exosomes to the blood stream and bypass the BBB independently of the cell-carriers; Pathway III: gene and drug-incorporating exosomes released in the periphegral organs (liver, spleen, etc.) or in the blood are taken by residential macrophages, monocytes, T-cells, or dendritic cells suppressing peripheral leukocyte activation that may result in decrease of inflammation in the brain.
Paper: Specific Transfection of Inflamed Brain by Macrophages: A New Therapeutic Strategy for Neurodegenerative Diseases. Matthew J. Haney, et al. PLoS One. 2013;8(4):e61852. PMC3631190, F8
Pathway figure: Specific Transfection of Inflamed Brain by Macrophages: A New Therapeutic Strategy for Neurodegenerative Diseases
